A biochemical reaction

## Equation
UTP + Uridine <=> UDP + UMP

## Substrate-product pairs
* UDP / UTP (RC00002)
* UMP / Uridine (RC00017)

## Pathways
* Pyrimidine metabolism (map00240)
* Metabolic pathways (map01100)

The reaction described above: UTP:uridine 5'-phosphotransferase
KEGG reaction R00967

## Orthologs
* uridine kinase (udk, UCK, K00876): human UCKL1, UCK2, UCK1; budding yeast DAS2, URK1; Arabidopsis AT1G26190, UKL3, AT1G73980, UKL2, UKL5, UKL4, UK/UPRT1; E. coli udk
